TAO3 (SGD:S000001391)
Organism: Saccharomyces cerevisiae S288C
Type: Gene Ontology causal activity model

Annotated activities:
- TAO3 acts in budding cell apical bud growth [genetic interaction: PMID 12972564]
- TAO3 has no recorded molecular function [no data found: GO_REF:0000015]
- TAO3 acts in cell morphogenesis [mutant phenotype: PMID 11854408]
- TAO3 acts in cell budding [mutant phenotype: PMID 11854408]
Other statements:
- TAO3 (located in cellular bud) [direct assay: PMID 12972564]
- TAO3 (located in incipient cellular bud site) [direct assay: PMID 11854408]
- TAO3 (located in mating projection tip) [direct assay: PMID 12972564]
- TAO3 (located in mitochondrion) [high throughput direct assay: PMID 16823961]